# T-box(Val) regulon

Organism: Staphylococcus aureus subsp. aureus N315
Source: RegPrecise 3
Regulator type: RNA regulatory element
Size: 1 genes in 1 operons
Method: comparative genomics reconstruction; positions are relative to the first gene's start codon

Regulated operons:
- valS. Element: GTTTAATATAGGATT... at -346 (score 70.4). Genes: valS (SA1488): Valyl-tRNA synthetase (EC 6.1.1.9).

Biological process: Amino acid metabolism
Effector: Val-tRNA
Regulator family: RF00230
Regulog: T-box(Val) - Staphylococcaceae
